Crat (MGI:MGI:109501)
Organism: Mus musculus
Type: Gene Ontology causal activity model

Other statements:
- Crat (located in mitochondrion (part of brain)) [high throughput direct assay: PMID 14651853]
- Crat (located in mitochondrion (part of heart)) [high throughput direct assay: PMID 14651853]
- Crat (located in mitochondrion (part of liver)) [high throughput direct assay: PMID 14651853]
- Crat (located in mitochondrion (part of metanephros)) [high throughput direct assay: PMID 14651853]
- Crat (located in mitochondrion) [high throughput direct assay: PMID 18614015]